Calcium gluconate (USP)
KEGG drug D00935

Properties
  Formula: (C6H11O7)2. Ca
  Exact mass: 430.0635
  Mol weight: 430.37

Efficacy
  Antihypocalcemia, Supplement (calcium)

Class
  Gastrointestinal agent
  DG01980  Calcium

Classification
  Anatomical Therapeutic Chemical (ATC) classification > A ALIMENTARY TRACT AND METABOLISM > A12 MINERAL SUPPLEMENTS > A12A CALCIUM > A12AA Calcium > A12AA03 Calcium gluconate
  Anatomical Therapeutic Chemical (ATC) classification > B BLOOD AND BLOOD FORMING ORGANS > B05 BLOOD SUBSTITUTES AND PERFUSION SOLUTIONS > B05X I.V. SOLUTION ADDITIVES > B05XA Electrolyte solutions > B05XA19 Calcium gluconate
  Anatomical Therapeutic Chemical (ATC) classification > D DERMATOLOGICALS > D11 OTHER DERMATOLOGICAL PREPARATIONS > D11A OTHER DERMATOLOGICAL PREPARATIONS > D11AX Other dermatologicals > D11AX03 Calcium gluconate
  Classification of Japanese OTC drugs > Nourishing tonics and health supplements > 44 Calcium based drugs
  Risk category of Japanese OTC drugs > Third-class OTC drugs > Inorganic and organic chemicals > Calcium gluconate
  Drug groups > Gastrointestinal agent > DG01980  Calcium > DG00135  Calcium gluconate

Comment
  Same as: C08133
  ATC code: A12AA03 B05XA19 D11AX03
  Chemical structure group: DG00135
  Product (DG00135): D05463<JP/US>

Cross-references
  CAS: 299-28-5
  PubChem: 7847998
  LigandBox: D00935
  NIKKAJI: J2.984J
